DTTP biosynthesis in Pasteurella multocida (strain Pm70)

Class: Pyrimidine metabolism

Member: Thymidylate synthase, gene thyA (PM0079), UniProt P57808, EC 2.1.1.45
  dUMP + (6R)-5,10-methylene-5,6,7,8-tetrahydrofolate = 7,8-dihydrofolate + dTMP [RHEA:12104]
  Location: Cytoplasm
  Function: Catalyzes the reductive methylation of 2'-deoxyuridine-5'-monophosphate (dUMP) to 2'-deoxythymidine-5'-monophosphate (dTMP) while utilizing 5,10-methylenetetrahydrofolate (mTHF) as the methyl donor and reductant in the reaction, yielding dihydrofolate (DHF) as a by-product. This enzymatic reaction provides an intracellular de novo source of dTMP, an essential precursor for DNA biosynthesis.
  Evidence for the pathway: by sequence model
